7,8-dihydroneopterin triphosphate biosynthesis in Mus musculus (Mouse)

Class: Cofactor biosynthesis

Sub-pathway: 7,8-dihydroneopterin triphosphate from GTP
Step 1 of 1: GTP cyclohydrolase 1, gene Gch1, UniProt Q05915, EC 3.5.4.16
  GTP + H2O = 7,8-dihydroneopterin 3'-triphosphate + formate + H(+) [RHEA:17473]
  Regulation: GTP shows a positive allosteric effect, and tetrahydrobiopterin inhibits the enzyme activity. Zinc is required for catalytic activity. Inhibited by Mg(2+).
  Location: Cytoplasm. Nucleus
  Evidence for the pathway: by similarity
